pre-33 (WB:WBGene00007004)
Organism: Caenorhabditis elegans
Type: Gene Ontology causal activity model

Annotated activities:
- WBGene00007004 acts causally upstream of or within determination of adult lifespan [mutant phenotype: PMID 12700416]
- WBGene00007004 acts causally upstream of or within multicellular organismal response to stress [mutant phenotype: PMID 12700416]